Causal activity model. Organism: Xenopus tropicalis.

1. activity of syngap1 [loss-of-function mutant phenotype: PMID 40050271]
   is causally upstream of or within enteric nervous system development [loss-of-function mutant phenotype: PMID 40050271]

2. activity of chd8 [loss-of-function mutant phenotype: PMID 40050271]
   is causally upstream of or within enteric nervous system development [loss-of-function mutant phenotype: PMID 40050271]

3. activity of scn2a [loss-of-function mutant phenotype: PMID 40050271]
   is causally upstream of or within enteric nervous system development [loss-of-function mutant phenotype: PMID 40050271]

4. activity of chd2 [loss-of-function mutant phenotype: PMID 40050271]
   is causally upstream of or within enteric nervous system development [loss-of-function mutant phenotype: PMID 40050271]

5. activity of dyrk1a [loss-of-function mutant phenotype: PMID 40050271]
   is causally upstream of or within enteric nervous system development [loss-of-function mutant phenotype: PMID 40050271]

Gene products: chd2, chd8, dyrk1a, scn2a, syngap1

Model: enabled by syngap1 Xenopus